Organism: Chlorocebus aethiops (Green monkey) (Cercopithecus aethiops)

Member: DNA damage-binding protein 1, gene DDB1, UniProt P33194
  Location: Cytoplasm. Nucleus
  Function: Involved in DNA repair and protein ubiquitination, as part of the UV-DDB complex and DCX (DDB1-CUL4-X-box) complexes, respectively (By similarity). Core component of the UV-DDB complex (UV-damaged DNA-binding protein complex), a complex that recognizes UV-induced DNA damage and recruits proteins of the nucleotide excision repair pathway (the NER pathway) to initiate DNA repair (By similarity). The UV-DDB complex preferentially binds to cyclobutane pyrimidine dimers (CPD), 6-4 photoproducts (6-4 PP), apurinic sites and short mismatches. Component of numerous distinct DCX (DDB1-CUL4-X-box) E3 ubiquitin-protein ligase complexes which mediate the ubiquitination and subsequent proteasomal degradation of target proteins (By similarity). The functional specificity of the DCX E3 ubiquitin-protein ligase complex is determined by the variable substrate recognition component recruited by DDB1 (By similarity). DCX(DDB2) (also known as DDB1-CUL4-ROC1, CUL4-DDB-ROC1 and CUL4-DDB-RBX1) may ubiquitinate histone H2A, histone H3 and histone H4 at sites of UV-induced DNA damage (By similarity). The ubiquitination of histones may facilitate their removal from the nucleosome and promote subsequent DNA repair (By similarity). DCX(DDB2) also ubiquitinates XPC, which may enhance DNA-binding by XPC and promote NER (By similarity). DCX(DTL) plays a role in PCNA-dependent polyubiquitination of CDT1 and MDM2-dependent ubiquitination of TP53 in response to radiation-induced DNA damage and during DNA replication (By similarity). DCX(ERCC8) (the CSA complex) plays a role in transcription-coupled repair (TCR) (By similarity). The DDB1-CUL4A-DTL E3 ligase complex regulates the circadian clock function by mediating the ubiquitination and degradation of CRY1 (By similarity). DDB1-mediated CRY1 degradation promotes FOXO1 protein stability and FOXO1-mediated gluconeogenesis in the liver (By similarity). By acting on TET dioxygenases, essential for oocyte maintenance at the primordial follicle stage, hence essential for female fertility (By similarity). Maternal factor required for proper zygotic genome activation and genome reprogramming (By similarity).
  Evidence for the pathway: by similarity
Member: E3 ubiquitin-protein ligase MARCHF5, gene MARCHF5, UniProt Q0X0A5, EC 2.3.2.27
  S-ubiquitinyl-[E2 ubiquitin-conjugating enzyme]-L-cysteine + [acceptor protein]-L-lysine = [E2 ubiquitin-conjugating enzyme]-L-cysteine + N(6)-ubiquitinyl-[acceptor protein]-L-lysine.
  Location: Mitochondrion outer membrane; Multi-pass membrane protein. Endoplasmic reticulum membrane; Multi-pass membrane protein
Member: Tripartite motif-containing protein 5, gene TRIM5, UniProt Q587N7, EC 2.3.2.27
  S-ubiquitinyl-[E2 ubiquitin-conjugating enzyme]-L-cysteine + [acceptor protein]-L-lysine = [E2 ubiquitin-conjugating enzyme]-L-cysteine + N(6)-ubiquitinyl-[acceptor protein]-L-lysine.
  Location: Cytoplasm. Nucleus
  Function: Capsid-specific restriction factor that prevents infection from non-host-adapted retroviruses. Blocks viral replication early in the life cycle, after viral entry but before reverse transcription. In addition to acting as a capsid-specific restriction factor, also acts as a pattern recognition receptor that activates innate immune signaling in response to the retroviral capsid lattice. Binding to the viral capsid triggers its E3 ubiquitin ligase activity, and in concert with the heterodimeric ubiquitin conjugating enzyme complex UBE2V1-UBE2N (also known as UBC13-UEV1A complex) generates 'Lys-63'-linked polyubiquitin chains, which in turn are catalysts in the autophosphorylation of the MAP3K7/TAK1 complex (includes TAK1, TAB2, and TAB3). Activation of the MAP3K7/TAK1 complex by autophosphorylation results in the induction and expression of NF-kappa-B and MAPK-responsive inflammatory genes, thereby leading to an innate immune response in the infected cell. Plays a role in regulating autophagy through activation of autophagy regulator BECN1 by causing its dissociation from its inhibitors BCL2 and TAB2.

Pathway: protein ubiquitination (protein modification) in Chlorocebus aethiops (Green monkey) (Cercopithecus aethiops).
